One subsystem of iAB_RBC_283, a genome-scale metabolic model of Homo sapiens: 1 reaction.

1. Demand NADH, EC 1.8.1.15
   Nicotinamide adenine dinucleotide - reduced -> H+ + Nicotinamide adenine dinucleotide  (cytosol)

Subsystem: '